Regulon: NikR regulon
Species: Thermoanaerobacter italicus Ab9
Database: RegPrecise 3
Biological process: Nickel homeostasis
Effector: Nickel ion, (Ni2+)
Regulator family: NikR
Regulator locus tag: Thit_0213
Regulog: NikR - Thermoanaerobacterales
Regulator type: Transcription factor
Regulation mode: repressor
Size: 5 genes in 1 operons
Method: comparative genomics reconstruction; positions are relative to the first gene's start codon

Regulated operons:
- nikR-nikM-nikN-nikQ-nikO. Site: AGTGTTAT-(13)-ATAACACT at -34 (score 9.5). Genes: nikR (Thit_0213): Nickel responsive regulator NikR, CopG family; nikM (Thit_0212): Substrate-specific component NikM of nickel ECF transporter; nikN (Thit_0211): Additional substrate-specific component NikN of nickel ECF transporter; nikQ (Thit_0210): Transmembrane component NikQ of energizing module of nickel ECF transporter; nikO (Thit_0209): ATPase component NikO of energizing module of nickel ECF transporter.
